Tyrosine kinases at the crossroads of semaphorin signalling pathways
Tyrosine phosphorylation in semaphorin signalling: shifting into overdrive. Mélanie Franco, et al. EMBO Rep. 2008 Sep;9(9):865-871. PMC2529352, Figure 1

Tyrosine kinases at the crossroads of semaphorin signalling pathways. Semaphorin receptors can elicit multiple intracellular signalling cascades to control axon guidance, cell migration and invasive growth (reviewed by ; ). Notably, the cytoplasmic tail of plexins might become tyrosine phosphorylated by either RTKs or cytoplasmic tyrosine kinases, indicating further regulatory mechanisms that have not been characterized (see text and for details and specific references). (A) Semaphorin receptor complexes often include plexin-associated RTKs. For example, plexin B1 and plexin A1 have been found in association with tyrosine kinases such as MET, RON, ERBB2, VEGFR2 or OTK (off-track kinase) in a cell-specific manner. On semaphorin binding, these RTKs become activated, resulting in a differential regulation of cell migration, invasive growth and morphogenesis. (B) The intracellular domain of plexins might also associate with cytoplasmic tyrosine kinases implicated in signal transduction. For example, on Sema4D stimulation, endothelial cell chemotaxis might require integrin-dependent activation of the kinases PYK2 and SRC, triggering the PI(3)K/AKT pathway. Moreover, in different neuronal populations, the tyrosine kinases FAK, FYN and FER/FPS regulate neurite outgrowth in response to Sema3A and Sema3B. Therefore, semaphorin signals control cytoskeletal dynamics, integrin function, axon guidance, cell migration and invasive growth, leading sometimes to opposing functional effects, due to the activation of distinct pathways in a cell-specific manner. CDK5, cyclin-dependent kinase 5; CRMP, collapsin response-mediator protein; ERBB2, erythroblastic leukaemia viral oncogene homologue 2; FAK, focal adhesion kinase; FER, feline sarcoma oncogene; GAP, GTPase-activating protein; PI(3)K, phosphatidylinositol-3-kinase; PYK2, proline-rich tyrosine kinase 2; RND, Rho family GTPase 1; RTK, receptor tyrosine kinase; Sema4D, semaphorin 4D; SRC, sarcoma viral oncogene homologue; TK, tyrosine kinase; VEGFR2, vascular endothelial growth factor receptor 2.
